Pantothenate and CoA biosynthesis in Acinetobacter baumannii ATCC 17978
Subsystem of iACB23LX: Novel high-quality model of A. baumannii ATCC 17978 (BioModels MODEL2309120001), a genome-scale metabolic model of Acinetobacter baumannii ATCC 17978. It holds 19 reactions and 18 genes.

- H+ + 2 Pyruvate -> (S)-2-Acetolactate + CO2 in the cytosol. Acetolactate synthase (EC 2.2.1.6), encoded by YP_001083992.1 or (YP_001083598.1 and YP_001083599.1).
- (R)-2,3-Dihydroxy-3-methylbutanoate + NADP+ <-> (S)-2-Acetolactate + H+ + NADPH in the cytosol. Ketol-acid reductoisomerase (2,3-dihydroxy-3-methylbutanoate) (EC 1.1.1.383, 1.1.1.86), encoded by YP_001083600.1.
- L-Aspartate + H+ -> Beta-Alanine + CO2 in the cytosol. Aspartate 1-decarboxylase (EC 4.1.1.11, 4.1.1.15), encoded by YP_001083865.1.
- Beta-Alanine + ATP + (R)-Pantoate -> AMP + H+ + (R)-Pantothenate + Diphosphate in the cytosol. Pantoate---beta-alanine ligase (EC 6.3.2.1), encoded by YP_001083640.1.
- ATP + (R)-Pantothenate -> D-4'-Phosphopantothenate + ADP + H+ in the cytosol. Pantothenate kinase (EC 2.7.1.33), encoded by YP_001083833.1.
- D-4'-Phosphopantothenate + CTP + L-Cysteine -> N-((R)-4-Phosphopantothenoyl)-L-cysteine + CMP + H+ + Diphosphate in the cytosol. Phosphopantothenate-cysteine ligase (EC 6.3.2.5), encoded by YP_001085924.1.
- N-((R)-4-Phosphopantothenoyl)-L-cysteine + H+ -> CO2 + Pantetheine 4'-phosphate in the cytosol. Phosphopantothenoylcysteine decarboxylase (EC 4.1.1.36), encoded by YP_001085924.1.
- ATP + H+ + Pantetheine 4'-phosphate -> Dephospho-CoA + Diphosphate in the cytosol. Pantetheine-phosphate adenylyltransferase (EC 2.7.7.3), encoded by YP_001083881.1.
- ATP + Dephospho-CoA -> ADP + CoA + H+ in the cytosol. Dephospho-CoA kinase (EC 2.7.1.24), encoded by YP_001083392.1.
- (R)-2,3-Dihydroxy-3-methylbutanoate -> 3-Methyl-2-oxobutanoate + H2O in the cytosol. Dihydroxy-acid dehydratase (2,3-dihydroxy-3-methylbutanoate) (EC 4.2.1.9), encoded by YP_001084824.2 or YP_001084868.1 or YP_001086446.1.
- 3-Methyl-2-oxobutanoate + H2O + 5,10-Methylenetetrahydrofolate -> 2-Dehydropantoate + 5,6,7,8-Tetrahydrofolate in the cytosol. 3-methyl-2-oxobutanoate hydroxymethyltransferase (EC 2.1.2.11), encoded by YP_001083638.1.
- 2-Dehydropantoate + H+ + NADPH -> NADP+ + (R)-Pantoate in the cytosol. 2-dehydropantoate 2-reductase (EC 1.1.1.169), encoded by YP_001083600.1.
- 2-Oxoglutarate + L-Valine <-> 3-Methyl-2-oxobutanoate + L-Glutamate in the cytosol. Valine transaminase (EC 2.6.1.42, 2.6.1.6), encoded by YP_001086008.1.
- 5,6-dihydrouracil + H2O -> N-Carbamoyl-beta-alanine + H+ in the cytosol. Dihydropyrimidinase (EC 3.5.2.2), no gene assigned.
- N-Carbamoyl-beta-alanine + H2O + 2 H+ -> Beta-Alanine + CO2 + Ammonium in the cytosol. Beta-ureidopropionase (EC 3.5.1.6), encoded by YP_001083670.1.
- 5,6-dihydrouracil + NAD+ <-> H+ + NADH + Uracil in the cytosol. Dihydrouracil dehydrogenase (NAD) (EC 1.3.1.1), no gene assigned.
- 3 Aminopropanal C3H8_c + H2O + NAD+ -> Beta-Alanine + H+ + NADH in the cytosol. Aldehyde dehydrogenase  3 aminopropanal  NAD (EC 1.2.1.19, 1.2.1.3, 1.2.1.5), encoded by YP_001083961.2.
- Apoprotein + CoA -> Acyl carrier protein + Adenosine 3',5'-bisphosphate + H+ in the cytosol. Acyl-carrier protein synthase (EC 2.7.8.7), no gene assigned.
- Acyl carrier protein + H2O -> Apoprotein + H+ + Pantetheine 4'-phosphate in the cytosol. [acyl-carrier-protein] phosphodiesterase (EC 3.1.4.14), encoded by YP_001084744.1.

Genes: YP_001083992.1, YP_001083598.1, YP_001083599.1, YP_001084744.1, YP_001083865.1, YP_001083670.1, YP_001084824.2, YP_001084868.1, YP_001086446.1, YP_001083392.1, YP_001083600.1, YP_001083638.1, YP_001083640.1, YP_001083833.1, YP_001085924.1, YP_001083881.1, YP_001086008.1, YP_001083961.2